Canellal
KEGG compound C09626
Also called: Muzigadial

Properties
* Formula: C15H20O3
* Exact mass: 248.1412
* Mol weight: 248.32

Classification
* Phytochemical compounds > Terpenoids > Sesquiterpenoids (C15) > Farnesenes

Cross-references
* CAS: 66550-09-2
* PubChem: 11816
* KNApSAcK: C00003107
* NIKKAJI: J19.542A
